MNXR185514: reaction in the MetaNetX namespace

Reaction: O2 + a (2E,5S,6S,7R,8R,10E,12R,13S)-5,6,7,13-tetrahydroxy-3,8,12-trimethyltetradeca-2,10-dienoyl-[acp] = a (2E)-3-methyl-4-[(2S,3R,4S,5R)-3,4,5-trihydroxy-5-[(2E,4R,5S)-5-hydroxy-4-methylhex-2-en-1-yl]oxan-2-yl]but-2-enoyl-[acp] + H2O
Mass and charge balanced.
EC numbers: 1.13.12.M4

The same reaction in each source database:
- MetaCyc RXN-19865: a (2E,5S,6S,7R,8R,10E,12R,13S)-5,6,7,13-tetrahydroxy-3,8,12-trimethyltetradeca-2,10-dienoyl-[acp] + dioxygen => a (2E)-3-methyl-4-[(2S,3R,4S,5R)-3,4,5-trihydroxy-5-[(2E,4R,5S)-5-hydroxy-4-methylhex-2-en-1-yl]oxan-2-yl]but-2-enoyl-[acp] + H2O
- ModelSEED rxn44066: O2 + MupK-Product = H2O + Deoxy-MupW-Product
